Pathway figure: Virus‐induced phytohormone dynamics and their effects on plant–insect interactions
Paper: Virus‐induced phytohormone dynamics and their effects on plant–insect interactions. Li‐Long Pan, et al. New Phytol. 2021 May;230(4):1305-1320. PMC8251853, F1

Caption: Schematic representation of the jasmonate (JA)‐mediated manipulation of plant–insect interaction by viruses. In uninfected plants, infestation of plants by insects leads to activation of JA biosynthesis/catabolism and signaling, which in turn reduce the population of insects. Schematic overview of the flux of JA biosynthesis/catabolism and signaling is modified from Browse () and Pieterse et al. (). Biosynthesis of JA starts with linolenic acid (LA), which is converted to α‐LA by FAD3 and FAD7, and finally to JA‐isoleucine (JA‐Ile). Upon JA‐Ile synthesis, JAZ proteins are ubiquitinated and degraded by 26S proteasomes, thereby relieving JAZ‐mediated suppression of MYC2. MYC2 then forms an active dimer to activate the expression of downstream genes such as terpene synthase (TPS) and epi‐arisotolchene synthase (EAS) genes, and in turn the synthesis of volatiles, including terpenoids. In addition, activation of JA‐signaling pathway results in interaction between ORA59 and WRKY20, which in turn activates the expression of downstream genes, such as PLANT DEFENSIN 1.2 (PDF1.2). However, in virus‐infected plants, virus infection compromises the activation of JA biosynthesis/catabolism and signaling at several levels, resulting in a reduction in the biosynthesis and release of volatiles and an increase in the insect population. Specifically, βC1 encoded by tomato yellow leaf curl China virus (TYLCCNV) downregulates the expression of FAD3 and FAD7 and interacts with MYC2 and AS1 to interfere with JA biosynthesis/catabolism and signaling, respectively (Yang et al., ; Luan et al., ; Li et al., ). C2 encoded by tomato yellow leaf curl virus (TYLCV) and 2b encoded by cucumber mosaic virus (CMV) interact with ubiquitin and JAZ, respectively, thereby preventing the degradation of JAZ to interfere with JA signaling (Wu et al., ; Li et al., ). In addition, BV1 encoded by cabbage leaf curl virus (CaLCuV), NSs encoded by tomato spotted wilt virus (TSWV), and tomato zonate spot virus (TZSV) bind to MYC2, thereby preventing the dimerization of MYC2 and activation of downstream gene expression (Li et al., ; Wu et al., ). βC1 encoded by cotton leaf curl Multan virus (CLCuMuV) binds to WRKY20 to interfere with the interaction between WRKY20 and ORA59 and, in turn, the expression of downstream genes (Zhao et al., ).
